MNXR174029: ribosomal-protein-alanine N-acetyltransferase

Reaction: acetyl-CoA + Ribosomal-Protein-L-Alanines = Ribosomal-Protein-N-Acetyl-L-Alanines + CoA
Not balanced or not checked.
Compounds:
- acetyl-CoA (MNXM1104266; chebi:57288), C23H34N7O17P3S, charge -4, SMILES CC(=O)SCCNC(=O)CCNC(=O)[C@H](O)C(C)(C)COP(=O)([O-])OP(=O)([O-])OC[C@H]1O[C@@H](N2C=NC3=C2N=CN=C3N)[C@H](O)[C@@H]1OP(=O)([O-])[O-]
- Ribosomal-Protein-L-Alanines (MNXM681148; seedM:cpd28112)
- Ribosomal-Protein-N-Acetyl-L-Alanines (MNXM681149; seedM:cpd28113)
- CoA (MNXM727276; chebi:57287), C21H32N7O16P3S, charge -4, SMILES CC(C)(COP(=O)([O-])OP(=O)([O-])OC[C@H]1O[C@@H](N2C=NC3=C2N=CN=C3N)[C@H](O)[C@@H]1OP(=O)([O-])[O-])[C@@H](O)C(=O)NCCC(=O)NCCS
EC numbers: 2.3.1.128 (Transferred entry: 2.3.1.266 and 2.3.1.267)

The same reaction in each source database:
- ModelSEED rxn17454 (ribosomal-protein-alanine N-acetyltransferase; 2.3.1.128-RXN.c; acetyl-CoA:ribosomal-protein-L-alanine N-acetyltransferase; ribosomal protein S18 acetyltransferase): Acetyl-CoA + Ribosomal-Protein-L-Alanines = CoA + Ribosomal-Protein-N-Acetyl-L-Alanines
